# NHLH2 (nescient helix-loop-helix 2)

Organism: Homo sapiens
Source: CollecTRI
Content: signed transcription factor to target gene interactions collected from curated and text-mined resources

Activated targets (2):
- MAOA (monoamine oxidase A): ExTRI, SIGNOR, TRRUST; PMID 22169038
- NDN (necdin, MAGE family member): GOA, NTNU curated; PMID 15470499

Repressed targets (1):
- HES1 (hes family bHLH transcription factor 1): SIGNOR, TRRUST; PMID 21573214

Targets with no sign in the literature, counted as activated by default (3):
- ASCL1 (achaete-scute family bHLH transcription factor 1): ExTRI, SIGNOR, TRRUST; PMID 21573214
- LEP (leptin): ExTRI; PMID 24486192
- MC4R (melanocortin 4 receptor): ExTRI; PMID 21664420
